Multifunctional non-homologous end joining protein LigD probable ATP-dependent DNA ligase (ligD, PA2138)

Organism: Pseudomonas aeruginosa PAO1
Location: Cytoplasmic
General function: DNA recombination, DNA repair, DNA replication, synthesis of RNA primer, DNA biosynthetic process, RNA phosphodiester bond hydrolysis, exonucleolytic
Specific function: DNA primase activity, DNA ligase (ATP) activity, ATP binding, DNA-directed DNA polymerase activity, exoribonuclease activity, nucleotidyltransferase activity

Reactions
DEOXYNUCLEOTIDESM + ATP + Deoxynucleotides => AMP + diphosphate + Deoxynucleotides

Gene Ontology
Function: DNA primase activity; DNA ligase (ATP) activity; ATP binding; DNA-directed DNA polymerase activity; exoribonuclease activity; nucleotidyltransferase activity
Process: DNA recombination; DNA repair; DNA replication, synthesis of RNA primer; DNA biosynthetic process; RNA phosphodiester bond hydrolysis, exonucleolytic